Organisms with evidence: Rhodococcus erythropolis
Source: MetaCyc
The source copy stores no step order; order and directions below are inferred from shared metabolites.

Steps:
1. (4R)-limonene + NAD(P)H + H+ + oxygen => a (4R)-1,2-epoxymenth-8-ene + NAD(P)+ + H2O (EC 1.14.13.107)
   enzyme: (+)-(4R)-limonene 1,2-monooxygenase [Rhodococcus erythropolis], encoded by limB (Q9EUT9); cofactors: FAD
2. a (4R)-1,2-epoxymenth-8-ene + H2O => (1S,2S,4R)-limonene-1,2-diol (EC 3.3.2.8)
   enzyme: (4R)-limonene-1,2-epoxide hydrolase [Rhodococcus erythropolis], encoded by limA (Q9ZAG3); inhibited by valpromide (competitive), hexylamine (competitive), hexanamide (competitive); located in cytosol
3. (1S,2S,4R)-limonene-1,2-diol + a mycofactocinone => (1S,4R)-1-hydroxymenth-8-en-2-one + a mycofactocinol (EC 1.1.98.-)
   enzyme: (1S,2S,4R)-limonene-1,2-diol dehydrogenase [Rhodococcus erythropolis], encoded by limC (Q9RA05)
4. (1S,2S,4R)-limonene-1,2-diol + NAD+ => (1S,4R)-1-hydroxymenth-8-en-2-one + NADH + H+ (EC 1.1.1.297)
   no enzyme is linked to this step in the database
   follows step 2
5. (1S,4R)-1-hydroxymenth-8-en-2-one + NADPH + H+ + oxygen => (4R)-7-hydroxy-4-isoprenyl-7-methyl-2-oxo-oxepanone + NADP+ + H2O (EC 1.14.13.105)
   enzyme: (1S,4R)-1-hydroxy-2-oxolimonene monooxygenase, gene not recorded (protein monocyclic monoterpene ketone monooxygenase); cofactors: FAD; activated by Zn2+ (allosteric); inhibited by Hg2+
   follows step 3
6. (4R)-7-hydroxy-4-isoprenyl-7-methyl-2-oxo-oxepanone => H+ + (3R)-3-isopropenyl-6-oxoheptanoate (spontaneous)
7. (3R)-3-isopropenyl-6-oxoheptanoate + coenzyme A + ATP => (3R)-3-isopropenyl-6-oxoheptanoyl-CoA + ADP + phosphate (EC 6.2.1.-)
   enzyme: (3R)-3-isopropenyl-6-oxoheptanoyl-CoA synthetase, gene not recorded

Genes (3): limB, limA, limC

The pathway described above is: limonene degradation I (D-limonene)

Identifier: PWY-5923
Synonyms: (+)-limonene degradation; (+)-(4R)-limonene degradation
Pathway class: Limonene Degradation
Expected taxonomic range: Bacteria
Key reactions: (4R)-limonene-1,2-epoxide hydrolase
